Left side:
- 1'-[1,2-di-(9Z,12Z-octadecadienoyl)-sn-glycero-3-phospho]-3'-[1-(9Z,12Z-octadecadienoyl)-sn-glycero-3-phospho]-glycerol [trilinoleoyl 2-monolysocardiolipin(2−)]: CHEBI:83580; formula C63H110O16P2, charge -2; SMILES CCCCC/C=C\C/C=C\CCCCCCCC(=O)OC[C@@H](O)COP(=O)([O-])OCC(O)COP(=O)([O-])OC[C@@H](COC(=O)CCCCCCC/C=C\C/C=C\CCCCC)OC(=O)CCCCCCC/C=C\C/C=C\CCCCC
- 1-hexadecanoyl-2-(9Z,12Z-octadecadienoyl)-sn-glycero-3-phosphocholine: CHEBI:73002; formula C42H80NO8P, charge 0; SMILES CCCCC/C=C\C/C=C\CCCCCCCC(=O)O[C@H](COC(=O)CCCCCCCCCCCCCCC)COP(=O)([O-])OCC[N+](C)(C)C
Right side:
- 1',3'-bis-[1,2-di-(9Z,12Z-octadecadienoyl)-sn-glycero-3-phospho]-glycerol [tetralinoleoyl cardiolipin(2−)]: CHEBI:83581; formula C81H140O17P2, charge -2; SMILES CCCCC/C=C\C/C=C\CCCCCCCC(=O)OC[C@H](COP(=O)([O-])OCC(O)COP(=O)([O-])OC[C@@H](COC(=O)CCCCCCC/C=C\C/C=C\CCCCC)OC(=O)CCCCCCC/C=C\C/C=C\CCCCC)OC(=O)CCCCCCC/C=C\C/C=C\CCCCC
- 1-hexadecanoyl-sn-glycero-3-phosphocholine: CHEBI:72998; formula C24H50NO7P, charge 0; SMILES CCCCCCCCCCCCCCCC(=O)OC[C@@H](O)COP(=O)([O-])OCC[N+](C)(C)C
Reaction SMILES (left to right): CCCCC/C=C\C/C=C\CCCCCCCC(=O)OC[C@@H](O)COP(=O)([O-])OCC(O)COP(=O)([O-])OC[C@@H](COC(=O)CCCCCCC/C=C\C/C=C\CCCCC)OC(=O)CCCCCCC/C=C\C/C=C\CCCCC.CCCCC/C=C\C/C=C\CCCCCCCC(=O)O[C@H](COC(=O)CCCCCCCCCCCCCCC)COP(=O)([O-])OCC[N+](C)(C)C>>CCCCC/C=C\C/C=C\CCCCCCCC(=O)OC[C@H](COP(=O)([O-])OCC(O)COP(=O)([O-])OC[C@@H](COC(=O)CCCCCCC/C=C\C/C=C\CCCCC)OC(=O)CCCCCCC/C=C\C/C=C\CCCCC)OC(=O)CCCCCCC/C=C\C/C=C\CCCCC.CCCCCCCCCCCCCCCC(=O)OC[C@@H](O)COP(=O)([O-])OCC[N+](C)(C)C
Status: approved, chemically balanced.

Enzymes curated in Swiss-Prot (1 proteins, 1 organisms):
- Drosophila melanogaster (Fruit fly): Taz, Tafazzin (Q9V6G5; physiological direction left-to-right and right-to-left; experimental; PMID:19416660, PMID:17082194)

Literature: PMID:19416660, PMID:17082194

These participants make up RHEA:43796: 1'-[1,2-di-(9Z,12Z-octadecadienoyl)-sn-glycero-3-phospho]-3'-[1-(9Z,12Z-octadecadienoyl)-sn-glycero-3-phospho]-glycerol + 1-hexadecanoyl-2-(9Z,12Z-octadecadienoyl)-sn-glycero-3-phosphocholine = 1',3'-bis-[1,2-di-(9Z,12Z-octadecadienoyl)-sn-glycero-3-phospho]-glycerol + 1-hexadecanoyl-sn-glycero-3-phosphocholine
Specific form of: 1'-[1,2-diacyl-sn-glycero-3-phospho],3'-[1-acyl-sn-glycero-3-phospho]-glycerol + a 1,2-diacyl-sn-glycero-3-phosphocholine = a cardiolipin + a 1-acyl-sn-glycero-3-phosphocholine (RHEA:33731)
